Cofilin hyperactivation in HIV infection and targeting the cofilin pathway using an antiA4B7 integrin antibody
Cofilin hyperactivation in HIV infection and targeting the cofilin pathway using an anti-α4β7 integrin antibody. Sijia He, et al. Sci Adv. 2019 Jan;5(1):eaat7911. PMC6326757, F6

Early HIV signaling through chemokine coreceptors (CCR5 and CXCR4) and late chronic immune activation may trigger cofilin hyperactivation, impairing CD4 T cell migration and homing to lymphoid tissues such as GALTs. ART alone is not sufficient to restore T cell motility. For early, low levels of cofilin hyperactivation, stimulation of the upstream regulators of cofilin through antibodies (e.g., stimulating chemokine or integrin receptors such as the α4β7 receptor), receptor agonists, or activators of G proteins and GTPases may repair cofilin-mediated T cell migratory defect. For late, high levels of cofilin hyperactivation, it may need to use LIMK (the cofilin kinase) activators or the cofilin phosphatase (slingshot) inhibitors to directly inhibit cofilin dephosphorylation to restore actin dynamics. Therapeutically, targeting cofilin to restore T cell motility may bring two major benefits: (i) For uninfected cells, the restoration of CD4 T cell circulation and homing to lymphoid tissues such as GALTs may help immune reconstitution; (ii) for latent HIV+ T cells, the restoration of T cell circulation and homing to lymphoid tissues may lead to their reactivation and eventual containment by the restored immune system, reducing latent viral reservoirs persistent in the peripheral blood and in tissues.

Possible Homo sapiens genes, matched automatically to the figure's text: AGRP, CFL1, DSTN, CFL2
